Organism: Pseudomonas aeruginosa PAO1
General function: Involved in magnesium ion binding
Specific function: 2 pyruvate = 2-acetolactate + CO(2)

Metabolites:
(S)-2-Acetolactate; 2-Aceto-2-hydroxy-butyrate; 2-Acetolactate; 2-Ketobutyric acid; Carbon dioxide; Hydrogen ion; Pyruvic acid; Thiamine pyrophosphate

Gene Ontology:
Function: acetolactate synthase activity; adenyl nucleotide binding; binding; catalytic activity; cation binding; FAD or FADH2 binding; ion binding; magnesium ion binding; metal ion binding; nucleoside binding; purine nucleoside binding; thiamin pyrophosphate binding; transferase activity; transferase activity, transferring aldehyde or ketonic groups; vitamin binding
Process: branched chain family amino acid biosynthetic process; cellular amino acid and derivative metabolic process; cellular amino acid biosynthetic process; cellular amino acid metabolic process; cellular metabolic process; metabolic process

Protein: Acetolactate synthase isozyme 3 large subunit (ilvI, PA4696); also called AHAS-III, ALS-III, Acetohydroxy-acid synthase III large subunit